S-(N,N-diethylaminoethyl) isobutyl methylphosphothiolate
Macaca mulatta, Comparative Toxicogenomics Database, MeSH C451779

S-(N,N-diethylaminoethyl) isobutyl methylphosphothiolate results in decreased activity of protein:
- ACHE (PMID 18555982)

Interactions in context:
- asoxime chloride inhibits the reaction [S-(N,N-diethylaminoethyl) isobutyl methylphosphothiolate results in decreased activity of ACHE protein] (PMID 18555982, 20096273)
- HLo 7 inhibits the reaction [S-(N,N-diethylaminoethyl) isobutyl methylphosphothiolate results in decreased activity of ACHE protein] (PMID 18555982, 20096273)
- N,N'-monomethylenebis(pyridiniumaldoxime) inhibits the reaction [S-(N,N-diethylaminoethyl) isobutyl methylphosphothiolate results in decreased activity of ACHE protein] (PMID 18555982, 20096273)
- Pralidoxime Compounds inhibits the reaction [S-(N,N-diethylaminoethyl) isobutyl methylphosphothiolate results in decreased activity of ACHE protein] (PMID 18555982)
- pralidoxime inhibits the reaction [S-(N,N-diethylaminoethyl) isobutyl methylphosphothiolate results in decreased activity of ACHE protein] (PMID 20096273)
